Candidate Homo sapiens genes, from OCR of the figure and alias matching: IGF1, ERBB4, ERBB2, AR

Caption: 1. Lactate from skeletal muscle and intracellular cardiomyocytes provide substrate for ATP generation during anaerobic glycolysis.2. NRG-1 levels increase binding to erbB2/erbB4, activating the PI3K/Akt pathway that inhibits MPTP opening during cellular hypoxia.3. Intracellular calcium load is decreased, leading to decreased activation of calpain.4. Decreased levels of MAO-A and increased SOD activity through activation of Nrf2 activation.5. Endothelial eNOS and intracellular NO levels rise, inhibiting caspase 3 activity.6. Decreased circulating sCD40L and increased production of IL-10.7. Increased levels of miRNAs such as miR-222 and MiR-17–3p lead to inhibition of transcriptional and translation responses deleterious to cardiomyocyte function.8. Genetic modification leads to de novo synthesis of effector proteins during second window of protection.
Paper: Exercise and Cardioprotection: A Natural Defense Against Lethal Myocardial Ischemia–Reperfusion Injury and Potential Guide to Cardiovascular Prophylaxis. Mohammed Andaleeb Chowdhury, et al. J Cardiovasc Pharmacol Ther. ;24(1):18-30. PMC7236859, Figure 1
Pathway figure: Proposed mechanisms of exercise cardioprotection
